The bis-Diol Anion Channel (BD-AC) Family (TC 1.D.98)

Transporter Classification Database family. Class 1: Channels/Pores; subclass 1.D: Non-Ribosomally Synthesized Channels.

The bis-Diol Anion Channel (BD-AC) Family bis-Diol (see Fig. 7 in Gale et al. 2017) self-assembles in lipid bilayers to create Cl- (and OH-) channels (Saha et al. 2016). Transport of Cl-, mediated by OH:Cl- H bonds, induces apoptosis in cell lines. Vicinal diols, tethered to a rigid 1,3-diethynylbenzene core are pivotal moieties for barrel-rosette ion channel formation. The activity of such channels is tuned by controlling the lipophilicity of designed monomers. Selective transport of chloride ions via an antiport mechanism and channel formation in the lipid bilayer membranes were confirmed for the most active derivative. A theoretical model of the supramolecular barrel-rosette, favored by a network of intermolecular hydrogen bonding, was proposed (Saha et al. 2016).